KCNA6 (Homo sapiens): relations recorded in HumanCyc
These relations were computed from reaction records, so a cited paper may support only one of the underlying steps.

KCNA6 catalyses a step that follows the step catalysed by SLC24A1.
KCNA6 catalyses a step that precedes the step catalysed by SLC24A1.
KCNA6 controls transport of the chemical potassium(1+) [PMID 9023774, 9230439, 9452476, 9831708, 10025409, 10219239 and 51 more].